Chondroitin sulfate biosynthesis in Ciona intestinalis (Transparent sea squirt) (Ascidia intestinalis)

Class: Glycan metabolism

Member: Xylosyltransferase, gene xt, UniProt Q5QQ55, EC 2.4.2.26
  L-seryl-[protein] + UDP-alpha-D-xylose = 3-O-(beta-D-xylosyl)-L-seryl-[protein] + UDP + H(+) [RHEA:50192]
  Cofactors: a divalent metal cation
  Location: Endoplasmic reticulum membrane; Single-pass type II membrane protein. Golgi apparatus membrane; Single-pass type II membrane protein
  Function: Catalyzes the first step in biosynthesis of glycosaminoglycan. Transfers D-xylose from UDP-D-xylose to specific serine residues of the core protein. Initial enzyme in the biosynthesis of chondroitin sulfate and dermatan sulfate proteoglycans in fibroblasts and chondrocytes.
